Ubiquilin-proteasome complex

Organism: Homo sapiens

Subunits:
Proteasome subunit alpha type-1 (PSMA1, UniProt P25786), EC 3.4.25.1. The proteasome is a multicatalytic proteinase complex which is characterized by its ability to cleave peptides with Arg, Phe, Tyr, Leu, and Glu adjacent to the leaving group at neutral or slightly basic pH. The proteasome has an ATP-dependent proteolytic activity. Mediates the lipopolysaccharide-induced signal transduction in the macrophage proteasome (By similarity). Might be involved in the anti-inflammatory response of macrophages during the interaction with C.albicans heat-inactivated cells (By similarity).
Proteasome subunit alpha type-2 (PSMA2, UniProt P25787), EC 3.4.25.1. The proteasome is a multicatalytic proteinase complex which is characterized by its ability to cleave peptides with Arg, Phe, Tyr, Leu, and Glu adjacent to the leaving group at neutral or slightly basic pH. The proteasome has an ATP-dependent proteolytic activity. PSMA2 may have a potential regulatory effect on another component(s) of the proteasome complex through tyrosine phosphorylation.
Proteasome subunit alpha type-6 (PSMA6, UniProt P60900), EC 3.4.25.1. The proteasome is a multicatalytic proteinase complex which is characterized by its ability to cleave peptides with Arg, Phe, Tyr, Leu, and Glu adjacent to the leaving group at neutral or slightly basic pH. The proteasome has an ATP-dependent proteolytic activity.
Ubiquitin-protein ligase E3A (UBE3A, UniProt Q05086), EC 6.3.2.-. E3 ubiquitin-protein ligase which accepts ubiquitin from an E2 ubiquitin-conjugating enzyme in the form of a thioester and transfers it to its substrates. Several substrates have been identified including the RAD23A and RAD23B, MCM7 (which is involved in DNA replication), annexin A1, the PML tumor suppressor, and the cell cycle regulator CDKN1B. Additionally, may function as a cellular quality control ubiquitin ligase by helping the degradation of the cytoplasmic misfolded proteins. Finally, UBE3A also promotes its own degradation in vivo
Ubiquilin-1 (UBQLN1, UniProt Q9UMX0). Links CD47 to the cytoskeleton. Promotes the surface expression of GABA-A receptors. Promotes the accumulation of uncleaved PSEN1 and PSEN2 by stimulating their biosynthesis. Has no effect on PSEN1 and PSEN2 degradation.
Ubiquilin-2 (UBQLN2, UniProt Q9UHD9). Increases the half-life of proteins destined to be degraded by the proteasome; may modulate proteasome-mediated protein degradation.